Troglitazone
Equus caballus, Comparative Toxicogenomics Database, MeSH D000077288

Troglitazone results in decreased expression of mRNA:
- LHCGR (PMID 16230788)

Interactions in context:
- Troglitazone inhibits the reaction [CGB3 protein results in increased abundance of Testosterone] (PMID 16230788)
- Troglitazone inhibits the reaction [CGB3 protein results in increased expression of LHCGR mRNA] (PMID 16230788)
